Organism: Homo sapiens
Type: enzyme
EC: 1.1.1.2
Location: Cytoplasm
General function: Involved in oxidoreductase activity
Specific function: Can reduce the dialdehyde protein-binding form of aflatoxin B1 (AFB1) to the non-binding AFB1 dialcohol. May be involved in protection of liver against the toxic and carcinogenic effects of AFB1, a potent hepatocarcinogen
Domains: Aldo_ket_red (PF00248)

## Associated metabolites
Aflatoxin B1; Aflatoxin B1 dialcohol; Dialdehyde

## Gene Ontology
Function: catalytic activity; oxidoreductase activity
Process: oxidation reduction; metabolic process

## References
PMID 15489334, PMID 16710414, PMID 10383892, PMID 12879023, PMID 18416522

Protein: Aflatoxin B1 aldehyde reductase member 3 (gene AKR7A3, UniProt O95154, HMDBP09174, locus 1p36.13); also called AFB1 aldehyde reductase 2, AFB1-AR 2